Relations of Homo sapiens ATOH7 in Comparative Toxicogenomics Database, through Pathway Commons
This database curates links between chemicals and genes. Its gene-to-gene pairs are inferred by rule, often only because both genes are linked to the same chemical, so the cited papers may not show a direct effect.

ATOH7 has its expression controlled by NOG [PMID 27188386].
ATOH7 is affected by CGP 52608 [PMID 28238834]; N(alpha)-methyl-L-tryptophan [PMID 31054353]; aflatoxin B1 [PMID 27153756]; benzo[a]pyrene [PMID 27901495]; dorsomorphin [PMID 27188386]; trichostatin A [PMID 24935251]; triclosan [PMID 30510588]; valproic acid [PMID 23179753, 24383497, 26272509, 27188386]; vorinostat [PMID 26272509, 27188386].
ATOH7 is in a complex with RORA.